maltodextrin 1-alpha-D-glucosylmutase
KEGG reaction R01824

[Equation]
Maltodextrin <=> 1-alpha-D-[(1->4)-alpha-D-Glucosyl](n-1)-alpha-D-glucopyranoside

[Compounds]
  Maltodextrin (C01935, H2O(C6H10O5)n)
  1-alpha-D-[(1->4)-alpha-D-Glucosyl](n-1)-alpha-D-glucopyranoside (C06400, C12H22O11(C6H10O5)n)

[Pathways]
  Starch and sucrose metabolism (map00500)
  Metabolic pathways (map01100)
  Biosynthesis of secondary metabolites (map01110)

[Modules]
  Trehalose biosynthesis, D-glucose-1P => trehalose (M00565)

[Enzymes]
  (1->4)-alpha-D-glucan 1-alpha-D-glucosylmutase (EC 5.4.99.15)

[Orthologs]
  (1->4)-alpha-D-glucan 1-alpha-D-glucosylmutase (treY, glgY, K06044)

[Comment]
  Same as: R06243

[Cross-references]
  RHEA: 13624
